chlorpyrifos-methyl
Rattus norvegicus, Comparative Toxicogenomics Database, MeSH C007031

Chlorpyrifos-methyl results in decreased activity of protein:
- Ache, Bche, Cat (PMID 34425170)

Interactions in context:
- Acetylcysteine inhibits the reaction [chlorpyrifos-methyl results in decreased activity of ACHE protein] (PMID 34425170)
- Acetylcysteine inhibits the reaction [chlorpyrifos-methyl results in decreased activity of BCHE protein] (PMID 34425170)
- Acetylcysteine inhibits the reaction [chlorpyrifos-methyl results in decreased activity of CAT protein] (PMID 34425170)

Effects on cell and tissue processes:
- Acetylcysteine inhibits the reaction [chlorpyrifos-methyl results in decreased arylesterase activity], in Serum (PMID 34425170)
- chlorpyrifos-methyl results in decreased arylesterase activity, in Serum (PMID 34425170)
- Acetylcysteine inhibits the reaction [chlorpyrifos-methyl results in decreased ATP hydrolysis activity], in Serum (PMID 34425170)
- chlorpyrifos-methyl results in decreased ATP hydrolysis activity, in Serum (PMID 34425170)
- Acetylcysteine inhibits the reaction [chlorpyrifos-methyl affects calcium ion homeostasis], in Serum (PMID 34425170)
- chlorpyrifos-methyl affects calcium ion homeostasis, in Serum (PMID 34425170)
- Acetylcysteine inhibits the reaction [[chlorpyrifos-methyl affects glutathione metabolic process] which results in decreased abundance of Glutathione], in Serum (PMID 34425170)
- chlorpyrifos-methyl affects glutathione metabolic process, in Serum (PMID 34425170)
- [chlorpyrifos-methyl affects glutathione metabolic process] which results in decreased abundance of Glutathione, in Serum (PMID 34425170)
- Acetylcysteine inhibits the reaction [chlorpyrifos-methyl results in decreased glutathione transferase activity], in Serum (PMID 34425170)
- chlorpyrifos-methyl results in decreased glutathione transferase activity, in Serum (PMID 34425170)
- Acetylcysteine inhibits the reaction [[chlorpyrifos-methyl affects lipid catabolic process] which results in increased abundance of Malondialdehyde], in Serum (PMID 34425170)
- chlorpyrifos-methyl affects lipid catabolic process, in Serum (PMID 34425170)
- [chlorpyrifos-methyl affects lipid catabolic process] which results in increased abundance of Malondialdehyde, in Serum (PMID 34425170)
- Acetylcysteine inhibits the reaction [[chlorpyrifos-methyl affects nitric oxide metabolic process] which results in increased abundance of Nitric Oxide], in Serum (PMID 34425170)
- chlorpyrifos-methyl affects nitric oxide metabolic process, in Serum (PMID 34425170)
- [chlorpyrifos-methyl affects nitric oxide metabolic process] which results in increased abundance of Nitric Oxide, in Serum (PMID 34425170)
